tallysomycin A, tallysomycin B biosynthetic gene cluster from Streptoalloteichus hindustanus (MIBiG BGC0001048)

Organism: Streptoalloteichus hindustanus (NCBI taxon 2017)
Biosynthetic class: NRPS, Type I; PKS, Type I; saccharide, hybrid/tailoring
Locus: EF032505.1. Evidence linking the locus to the compound: Knock-out studies
Annotation: completeness complete, quality questionable.

Compounds
- tallysomycin A: C68H110N22O27S2, 1730.7352 Da; SMILES CC1C(C(C(C(O1)OC(C(C2=NC(=CS2)C3=NC(=CS3)C(=O)NCCCC(CC(=O)NCCCNCCCCN)N)O)NC(=O)C(C(C)O)NC(=O)CC(C(C)NC(=O)C(C(C4=CN=CN4)OC5C(C(C(C(O5)CO)O)O)OC6C(C(C(C(O6)CO)O)OC(=O)N)O)NC(=O)C7=C(C(=NC(=N7)C(CC(=O)N)NCC(C(=O)N)N)N)C)O)O)O)N; bioactivity: cytotoxic; database ids pubchem:430602
- tallysomycin B: C62H98N20O26S2, 1602.6403 Da; SMILES C[C@H]1[C@H]([C@H]([C@H]([C@@H](O1)OC(C(C2=NC(=CS2)C3=NC(=CS3)C(=O)NCCCNCCCCN)O)NC(=O)[C@@H]([C@@H](C)O)NC(=O)C[C@@H]([C@@H](C)NC(=O)[C@H](C(C4=CN=CN4)O[C@H]5[C@H]([C@@H]([C@H]([C@@H](O5)CO)O)O)O[C@@H]6[C@H]([C@@H]([C@@H]([C@H](O6)CO)O)OC(=O)N)O)NC(=O)C7=C(C(=NC(=N7)[C@H](CC(=O)N)NC[C@H](C(=O)N)N)N)C)O)O)O)N; bioactivity: cytotoxic

Genes, in cluster order
- ABL74927.1 (1234 aa, + strand): Orf38. predicted role: biosynthetic, additional
- ABL74928.1 (523 aa, + strand): Orf37
- ABL74929.1 (221 aa, + strand): Orf36
- ABL74930.1 (247 aa, + strand): Orf35
- ABL74931.1 (188 aa, + strand): Orf34
- ABL74932.1 (351 aa, + strand): Orf33. predicted role: biosynthetic, additional; domains ADH_N
- ABL74933.1 (453 aa, - strand): Orf32. predicted role: biosynthetic, additional
- ABL74934.1 (280 aa, - strand): Orf31. predicted role: other
- tlmT (ABL74935.1; 599 aa, + strand): ABC multi-drug transport. role: transport
- tlmX (ABL74936.1; 2132 aa, + strand): NRPS. role: scaffold biosynthesis; domain order Condensation_LCL - AMP-binding - PCP - Condensation_DCL - AMP-binding - PCP
- tlmIX (ABL74937.1; 1088 aa, + strand): NRPS. role: scaffold biosynthesis; domain order Condensation_LCL - AMP-binding - PCP
- tlmVIII (ABL74938.1; 1533 aa, + strand): PKS. role: scaffold biosynthesis; domain order PKS_KS(Hybrid-KS) - PKS_AT - PKS_KR - PCP
- tlmVII (ABL74939.1; 1141 aa, + strand): NRPS. role: scaffold biosynthesis; domain order Condensation_LCL - AMP-binding - PCP
- tlmVI (ABL74940.1; 2742 aa, + strand): NRPS. role: scaffold biosynthesis; domain order CAL_domain - PP-binding - Condensation_LCL - AMP-binding - PCP - Condensation_DCL - AMP-binding
- tlmV (ABL74941.1; 606 aa, + strand): NRPS. role: scaffold biosynthesis; domain order PCP - Condensation_DCL
- tlmG (ABL74942.1; 330 aa, + strand): NAD-dependent sugar epimerase. role: tailoring; domains RmlD_sub_bind
- tlmF (ABL74943.1; 633 aa, + strand): alpha ketoglutarate-dependent hydroxylase. role: tailoring
- orf21 (ABL74944.1; 628 aa, + strand): Gln-dependent amino transferase. role: tailoring; domains GATase_7, Asn_synthase
- tlmIV (ABL74945.1; 2620 aa, + strand): NRPS. role: scaffold biosynthesis; domain order Condensation_LCL - AMP-binding - PCP - Heterocyclization - AMP-binding - PCP - Heterocyclization
- tlmIII (ABL74946.1; 843 aa, + strand): NRPS. role: scaffold biosynthesis; domain order AMP-binding - PP-binding
- tlmR3 (ABL74947.1; 348 aa, + strand): SyrP-like regulatory protein. role: regulation; domain order TauD
- tlmII (ABL74948.1; 490 aa, + strand): NRPS type II C. predicted role: biosynthetic, additional; domain order Condensation_DCL
- Orf16 (ABL74949.1; 189 aa, + strand): MbtH-like protein. predicted role: biosynthetic, additional
- tlmE (ABL74950.1; 388 aa, + strand): glycosyl transferase. role: tailoring (shown by knock-out); domains Glyco_transf_9
- tlmD (ABL74951.1; 538 aa, + strand): carbamoyltransferase. role: tailoring; domains Carbam_trans_N
- tlmI (ABL74952.1; 89 aa, + strand): type II PCP. predicted role: biosynthetic, additional; domain order PCP
- tlmC (ABL74953.1; 498 aa, + strand): NTP sugar synthase. role: activation / processing; domains CTP_transf_like
- orf11 (ABL74954.1; 424 aa, + strand): SAM-dependent oxidase or methyl transferase. role: tailoring; domains PF04055
- orf10 (ABL74955.1; 308 aa, + strand): alpha ketoglutarate-dependent hydroxylase. role: tailoring
- tlmA (ABL74956.1; 124 aa, + strand): Sh Ble binding protein. role: resistance/immunity
- tlmOrf8 (ABL74957.1; 197 aa, + strand): ankyrin-like protein
- tlmOrf7 (ABL74958.1; 129 aa, + strand): peptide deformylase
- tlmH (ABL74959.1; 324 aa, + strand): alpha ketoglutarate-dependent hydroxylas. role: tailoring (shown by knock-out)
- tlmJ (ABL74960.1; 399 aa, + strand): aminotransferase. role: tailoring; domain order Aminotran_5
- tlmK (ABL74961.1; 520 aa, + strand): glycosyl transferase. role: tailoring (shown by knock-out)
- tlmB (ABL74962.1; 292 aa, + strand): N-acetyl transferase. role: resistance/immunity (shown by other in vivo study)
- tlmR2 (ABL74963.1; 399 aa, - strand): putative transcription regulator. role: regulation
- tlmR1 (ABL74964.1; 120 aa, + strand): putative transcription regulator. role: regulation
- ABL74965.1 (160 aa, + strand): Orf (-)1. domain order Polyketide_cyc2
- ABL74966.1 (433 aa, + strand): Orf (-)2

Assembly line
Module 2 on tlmVI (NRPS type1): condensation (LCL) - adenylation selecting serine [Sequence-based prediction]
Module 3 on tlmVI, tlmV (NRPS type1): condensation (DCL) - adenylation selecting asparagine [Sequence-based prediction]
Module 4 on tlmX (NRPS type1): condensation (LCL) - adenylation selecting asparagine [Sequence-based prediction]
Module 5 on tlmX (NRPS type1): condensation (DCL) - adenylation selecting histidine [Sequence-based prediction]
Module 6 on tlmIX (NRPS type1): condensation (LCL) - adenylation selecting alanine [Sequence-based prediction]
Module 7 on tlmVIII (PKS modular): ketosynthase - acyltransferase - ketoreductase (stereochemistry A) - ACP
Module 8 on tlmVII (NRPS type1): condensation (LCL) - adenylation selecting threonine [Sequence-based prediction]
Module 9 on tlmIV (NRPS type1): condensation (LCL) - adenylation selecting beta-alanine [Sequence-based prediction]
Module 10 on tlmIV (NRPS type1): condensation (Heterocyclization) - adenylation selecting cysteine [Sequence-based prediction]

References: PMID 17216057, PMID 19189972, PMID 25299801, PMID 21210656, PMID 20094654, PMID 20049429